Relations of Homo sapiens MIR4502 in Comparative Toxicogenomics Database, through Pathway Commons

MIR4502 is affected by sodium arsenite [PMID 28972549].